MNXR192800: 3-methylbutanoyl-CoA:malonyl-[acyl-carrier protein] C-acyltransferase

Reaction: 5-Methyl-3-oxohexanoyl-[acyl-carrier-protein] + CO2 + CoA = 3-methylbutanoyl-CoA + carboxyacetyl-[acyl-carrier protein]
Not balanced or not checked.
Compounds:
- 5-Methyl-3-oxohexanoyl-[acyl-carrier-protein] (MNXM1133753; keggC:C22368), C7H11O2S*, charge 0, SMILES [*]SC(=O)CC(=O)CC(C)C
- CO2 (MNXM13; chebi:16526), CO2, charge 0, SMILES O=C=O
- CoA (MNXM727276; chebi:57287), C21H32N7O16P3S, charge -4, SMILES CC(C)(COP(=O)([O-])OP(=O)([O-])OC[C@H]1O[C@@H](N2C=NC3=C2N=CN=C3N)[C@H](O)[C@@H]1OP(=O)([O-])[O-])[C@@H](O)C(=O)NCCC(=O)NCCS
- 3-methylbutanoyl-CoA (MNXM1363975; chebi:57345), C26H40N7O17P3S, charge -4, SMILES CC(C)CC(=O)SCCNC(=O)CCNC(=O)[C@H](O)C(C)(C)COP(=O)([O-])OP(=O)([O-])OC[C@H]1O[C@@H](N2C=NC3=C2N=CN=C3N)[C@H](O)[C@@H]1OP(=O)([O-])[O-]
- carboxyacetyl-[acyl-carrier protein] (MNXM731937; chebi:17330), C3H3O3S*, charge 0, SMILES [*]SC(=O)CC(=O)O
EC numbers: 2.3.1.300 (branched-chain beta-ketoacyl-[acyl-carrier-protein] synthase)

The same reaction in each source database:
- KEGG R12732 (3-methylbutanoyl-CoA:malonyl-[acyl-carrier protein] C-acyltransferase): 3-Methylbutanoyl-CoA + Malonyl-[acyl-carrier protein] <=> 5-Methyl-3-oxohexanoyl-[acyl-carrier-protein] + CoA + CO2
